# Mitochondrial glutamate carrier 1 (gene SLC25A22, UniProt Q08DK4, BMDBP02559)

Organism: Bos taurus
Type: enzyme
General function: Involved in binding
Specific function: Involved in the transport of glutamate across the inner mitochondrial membrane. Glutamate is cotransported with H(+) (By similarity).

## Pathways
Glucose-Alanine Cycle (SMP0087221); Malate-Aspartate Shuttle (SMP0087204); Urea Cycle (SMP0087224)

## Associated metabolites
D-Glutamic acid